Organism: Shigella flexneri serotype 5b (strain 8401)

Sub-pathway: L-lactaldehyde and glycerone phosphate from L-fucose
Step 1 of 3: L-fucose isomerase, gene fucI (SFV_2881), UniProt Q0T157, EC 5.3.1.25
  L-fucose = L-fuculose [RHEA:17233]
  Cofactors: Mn(2+)
  Location: Cytoplasm
  Evidence for the pathway: by sequence model

Pathway: L-fucose degradation (carbohydrate degradation) in Shigella flexneri serotype 5b (strain 8401).
